Organism: Saccharomyces cerevisiae S288C
Source: CYC2008 curated catalogue

Subunits:
- MKS1
- RTG2

Method: Affinity Capture-Western
References: PMID 14536080

Complex: Mks1p/Rtg2p complex